Monogalactosyldiacylglycerol (1-(9Z)-octadecenoyl,2-(9Z)-hexadecenoyl, 18:1(9Z)/16:1(9Z)) (cpd30372) in ModelSEED biochemistry

Formed in:
- H2O + Digalactosyldiacylglycerol (1-(9Z)-octadecenoyl,2-(9Z)-hexadecenoyl, 18:1(9Z)/16:1(9Z)) <=> Galactose + Monogalactosyldiacylglycerol (1-(9Z)-octadecenoyl,2-(9Z)-hexadecenoyl, 18:1(9Z)/16:1(9Z)) (rxn34900)
- UDP-galactose + 1,2-Diacyl-sn-glycerol (1-(9Z)-octadecenoyl,2-(9Z)-hexadecenoyl, 18:1(9Z)/16:1(9Z)) <=> UDP + H+ + Monogalactosyldiacylglycerol (1-(9Z)-octadecenoyl,2-(9Z)-hexadecenoyl, 18:1(9Z)/16:1(9Z)) (rxn34976)
Consumed in:
- UDP-galactose + Monogalactosyldiacylglycerol (1-(9Z)-octadecenoyl,2-(9Z)-hexadecenoyl, 18:1(9Z)/16:1(9Z)) <=> UDP + H+ + Digalactosyldiacylglycerol (1-(9Z)-octadecenoyl,2-(9Z)-hexadecenoyl, 18:1(9Z)/16:1(9Z)) (rxn34915)
- 4 NADPH + O2 + Oxidizedferredoxin + Monogalactosyldiacylglycerol (1-(9Z)-octadecenoyl,2-(9Z)-hexadecenoyl, 18:1(9Z)/16:1(9Z)) <=> 2 H2O + 4 NADP + Reducedferredoxin + Monogalactosyldiacylglycerol (1-(9Z,12Z)-octadecadienoyl,2-(9Z)-hexadecenoyl, 18:2(9Z,12Z)/16:1(9Z)) (rxn34990)